microRNA: hsa-miR-4287
Species: Mus musculus
Database: miRTarBase
Content: experimentally tested microRNA to target interactions; genes are those of the organism named

Weak evidence from HITS-CLIP聽, PMID 24038734 (2):
Mapk8ip2, Timp3
